Pathway: coenzyme F0 biosynthesis
Organism: Methanothermobacter thermautotrophicus (strain ATCC 29096 / DSM 1053 / JCM 10044 / NBRC 100330 / Delta H) (Methanobacterium thermoautotrophicum)

Class: Cofactor biosynthesis

Member: 7,8-didemethyl-8-hydroxy-5-deazariboflavin synthase, gene cofG (MTH_1198), UniProt O27266, EC 4.3.1.32
  5-amino-5-(4-hydroxybenzyl)-6-(D-ribitylimino)-5,6-dihydrouracil + S-adenosyl-L-methionine = 7,8-didemethyl-8-hydroxy-5-deazariboflavin + 5'-deoxyadenosine + L-methionine + NH4(+) + H(+) [RHEA:55204]
  Cofactors: [4Fe-4S] cluster
  Evidence for the pathway: by sequence model
Member: 5-amino-6-(D-ribitylamino)uracil--L-tyrosine 4-hydroxyphenyl transferase, gene cofH (MTH_820), UniProt O26911, EC 2.5.1.147
  5-amino-6-(D-ribitylamino)uracil + L-tyrosine + S-adenosyl-L-methionine = 5-amino-5-(4-hydroxybenzyl)-6-(D-ribitylimino)-5,6-dihydrouracil + 2-iminoacetate + 5'-deoxyadenosine + L-methionine + H(+) [RHEA:55200]
  Cofactors: [4Fe-4S] cluster
  Evidence for the pathway: by sequence model
